A human signalling or metabolic network element (an asterisk marks a variant)

Definition
MIR2 -| (ICAM1,CD86,MICA,MICB,CLEC2B,IFNGR1)

Steps
(1) MIR2 inhibits (ICAM1,CD86,MICA,MICB,CLEC2B,IFNGR1).

Perturbants
  K21666 (MIR2)  MIR2; KSHV E3 ubiquitin-protein ligase MIR2

Genes
  ICAM1; intercellular adhesion molecule 1 (GeneID 3383)
  CD86; CD86 molecule (GeneID 942)
  MICA; MHC class I polypeptide-related sequence A (GeneID 100507436)
  MICB; MHC class I polypeptide-related sequence B (GeneID 4277)
  CLEC2B; C-type lectin domain family 2 member B (GeneID 9976)
  IFNGR1; interferon gamma receptor 1 (GeneID 3459)

This network is KSHV MIR2 to cell surface molecule-endocytosis.
KEGG network element N00185, Homo sapiens
Type: Pathogen

Network maps
  MHC presentation (cancer) (nt06229)
  Kaposi sarcoma-associated herpesvirus (KSHV) (nt06164)

Pathways
  Kaposi sarcoma-associated herpesvirus infection (hsa05167)

Diseases
  Kaposi sarcoma (H00041)

References
  Ishido S et al. Inhibition of natural killer cell-mediated cytotoxicity by Kaposi's sarcoma-associated herpesvirus K5 protein. Immunity 13:365-74 (2000) doi:10.1016/S1074-7613(00)00036-4
  Coscoy L and Ganem D. A viral protein that selectively downregulates ICAM-1 and B7-2 and modulates T cell costimulation. J Clin Invest 107:1599-606 (2001) doi:10.1172/JCI12432
  Liang C et al. Immune evasion in Kaposi's sarcoma-associated herpes virus associated oncogenesis. Semin Cancer Biol 18:423-36 (2008) doi:10.1016/j.semcancer.2008.09.003
  Thomas M et al. Down-regulation of NKG2D and NKp80 ligands by Kaposi's sarcoma-associated herpesvirus K5 protects against NK cell cytotoxicity. Proc Natl Acad Sci U S A 105:1656-61 (2008) doi:10.1073/pnas.0707883105
  Li Q et al. Downregulation of gamma interferon receptor 1 by Kaposi's sarcoma-associated herpesvirus K3 and K5. J Virol 81:2117-27 (2007) doi:10.1128/JVI.01961-06
